Organism: Homo sapiens

Complexes listed under this subunit:
- [this subunit] x2 [PDB; PDB:7tuf]

Subunit: TAPBP